Curated chemical-gene interactions, Comparative Toxicogenomics Database
Organism: Rattus norvegicus

The compound results in increased expression of protein:
- Gstp1, Pcna (PMID 19052882)
- Tp53 (PMID 9163691)

The compound results in increased activity of protein:
- Mmp9 (PMID 19052882)

Interactions in context:
- [the compound co-treated with Diethylnitrosamine] results in increased expression of BAX protein (PMID 20452335)
- zerumbone promotes the reaction [[the compound co-treated with Diethylnitrosamine] results in increased expression of BAX protein] (PMID 20452335)
- [the compound co-treated with Diethylnitrosamine] results in increased expression of BCL2 protein (PMID 20452335)
- zerumbone inhibits the reaction [[the compound co-treated with Diethylnitrosamine] results in increased expression of BCL2 protein] (PMID 20452335)
- the compound promotes the reaction [Diethylnitrosamine results in increased expression of GSTP1 protein] (PMID 19052882)
- [Diethylnitrosamine co-treated with the compound] results in increased expression of and results in increased activity of MMP2 protein (PMID 19052882)
- the compound promotes the reaction [Diethylnitrosamine results in increased activity of MMP9 protein] (PMID 19052882)
- [Diethylnitrosamine co-treated with the compound] results in increased expression of MMP9 protein (PMID 19052882)
- NAT1 protein results in increased acetylation of the compound (PMID 15796213)
- 4-biphenylamine inhibits the reaction [NAT2 protein results in increased acetylation of the compound] (PMID 18842621)
- NAT2 protein results in increased acetylation of the compound (PMID 18842621)
- [Diethylnitrosamine co-treated with the compound] results in increased expression of NFKB1 mRNA (PMID 20492335)
- [the compound co-treated with Diethylnitrosamine] results in increased expression of PCNA protein (PMID 20452335)
- the compound promotes the reaction [Diethylnitrosamine results in increased expression of PCNA protein] (PMID 19052882)
- zerumbone inhibits the reaction [[the compound co-treated with Diethylnitrosamine] results in increased expression of PCNA protein] (PMID 20452335)

Compound: 2-aminofluorene (MeSH C012177)
